MNXR145260: Homoserine acetyltransferase

Reaction: acetyl-CoA + L-homoserine = CoA + O Acetyl L homoserine
Not balanced or not checked.
Compounds:
- acetyl-CoA (MNXM1104266; chebi:57288), C23H34N7O17P3S, charge -4, SMILES CC(=O)SCCNC(=O)CCNC(=O)[C@H](O)C(C)(C)COP(=O)([O-])OP(=O)([O-])OC[C@H]1O[C@@H](N2C=NC3=C2N=CN=C3N)[C@H](O)[C@@H]1OP(=O)([O-])[O-]
- L-homoserine (MNXM353; chebi:57476), C4H9NO3, charge 0, SMILES [NH3+][C@@H](CCO)C(=O)[O-]
- CoA (MNXM727276; chebi:57287), C21H32N7O16P3S, charge -4, SMILES CC(C)(COP(=O)([O-])OP(=O)([O-])OC[C@H]1O[C@@H](N2C=NC3=C2N=CN=C3N)[C@H](O)[C@@H]1OP(=O)([O-])[O-])[C@@H](O)C(=O)NCCC(=O)NCCS
- O Acetyl L homoserine (MNXM739518; biggM:achms)
EC numbers: 2.3.1.31 (homoserine O-acetyltransferase)

The same reaction in each source database:
- BiGG HSAT_m (Homoserine acetyltransferase): Coenzyme A + O Acetyl L homoserine C6H11NO4 = Acetyl-CoA + L-Homoserine
- BiGG HSERTA (Homoserine O trans acetylase): Coenzyme A + O Acetyl L homoserine C6H11NO4 = Acetyl-CoA + L-Homoserine
